MNXR167387: reaction in the MetaNetX namespace

Reaction: hexadecanoyl-CoA + 1-eicosanoyl-sn-glycero-3-phosphocholine = 1-eicosanoyl-2-hexadecanoyl-sn-glycero-3-phosphocholine + CoA
Mass and charge balanced.

The same reaction in each source database:
- Rhea 37843: 1-eicosanoyl-sn-glycero-3-phosphocholine + hexadecanoyl-CoA = 1-eicosanoyl-2-hexadecanoyl-sn-glycero-3-phosphocholine + CoA
